Relations of Homo sapiens AKR1B10 in HumanCyc, through Pathway Commons
These relations were computed from reaction records, so a cited paper may support only one of the underlying steps.

AKR1B10 catalyses a step that follows the step catalysed by AOC2.
AKR1B10 controls consumption of 2-dehydro-3-deoxy-D-gluconate.
AKR1B10 controls production of (4S,5S)-4,5-dihydroxy-2,6-dioxohexanoate.